Type: synthetic organic

Targets:
- bromodomain containing 7 [BRD7] (inhibitor, inhibition; pKd 6.0; human; PMID 25864491)
- bromodomain containing 9 [BRD9] (inhibitor, inhibition, selective; pKd 7.0; human; PMID 25864491)

Ligand: LP99